Automatic matches of the figure's words to Homo sapiens gene names (unchecked): NFS1, ISCU, FDX2, FDX1, MMS19, CIAPIN1, CIAO1, XDH, IBA57, ISCA1, ISCA2, AN, ABCB7, BOLA2, BOLA1, MOCS2, MOCS3, MOCS1, SUOX

Caption: Subcellular compartmentalization of the Fe-S cluster and Moco assembly processes. Iron and sulfur from cysteine are assembled on IscU in a process that requires electrons provided by ferredoxins (Fdx1, Fdx2, which are themselves Fe-S proteins). Chaperones and Grx5 are required for transfer of the Fe-S cluster to further scaffold proteins. The Drosophila homologs were identified by Blast searches, proposed names for the gene products (in white boxes) were based on the corresponding nomenclature in humans, current Flybase annotations are shown in blue font. Our own results (Marelja, ) confirm that the Drosophila genes CG12264 and CG3717 are the homologs of the human genes NFS1 and ISD11, respectively. Multiple Fe-S enzymes are present in mitochondria, cytosol, and nucleus, but so far none have been reported in the secretory pathway. All known components of the CIA pathway are conserved in Drosophila, but the first steps of CIA remain to be elucidated. Moco biosynthesis initiates in the mitochondria with the Fe-S protein Mocs1 and continues in the cytosol with Mocs2, Mocs3, and Cinnamon producing Moco used in Suox. Maroon-like sulfurates Moco for Xdh and Aox. Mitochondrial and cytosolic forms of the cysteine desulfurase Nfs1 (yellow box) provide sulfide to Fe-S cluster and Moco biosynthesis, respectively.
Paper: Iron Sulfur and Molybdenum Cofactor Enzymes Regulate the Drosophila Life Cycle by Controlling Cell Metabolism. Zvonimir Marelja, et al. Front Physiol. 2018;9:50. PMC5817353, F1
Pathway figure: Subcellular compartmentalization of the Fe-S cluster and Moco assembly processes
